Organism: Mus musculus
Source: miRTarBase
Content: experimentally tested microRNA to target interactions; genes are those of the organism named

Weak evidence from HITS-CLIP聽, PMID 24038734 (1):
- Tecpr2 (tectonin beta-propeller repeat containing 2)

microRNA: hsa-miR-3944-5p
